Rb1cc1 (MGI:MGI:1341850)
GO-CAM causal activity model. Organism: Mus musculus.

Annotated activities:
- Rb1cc1 acts causally upstream of or within liver development (results in development of liver) [PMID 17015619]
- Rb1cc1 acts causally upstream of or within negative regulation of extrinsic apoptotic signaling pathway [PMID 17015619]
- Rb1cc1 acts causally upstream of or within heart development (results in development of heart ventricle) [PMID 17015619]
- Rb1cc1 acts causally upstream of or within positive regulation of JNK cascade [PMID 17015619]
- Rb1cc1 acts causally upstream of or within positive regulation of cell size (occurs in heart ventricle) [PMID 17015619]
- Rb1cc1 acts causally upstream of or within negative regulation of apoptotic process [PMID 17015619]
- Rb1cc1 acts causally upstream of or within positive regulation of protein phosphorylation [PMID 17015619]
- Rb1cc1 acts causally upstream of or within positive regulation of cell size (occurs in liver) [PMID 17015619]
- Rb1cc1 has protein binding; input Atg16l1 [PMID 24954904]
Other statements:
- Rb1cc1 (located in cytoplasm) [PMID 11207567]
- Rb1cc1 (located in nucleus) [PMID 12095676]
- Rb1cc1 (part of Atg1/ULK1 kinase complex) [PMID 19211835]